Organism: Mycobacterium leprae (strain Br4923)

Sub-pathway: L-seryl-tRNA(Sec) from L-serine and tRNA(Sec)
Step 1 of 1: Serine--tRNA ligase, gene serS (MLBr00082), UniProt B8ZTU5, EC 6.1.1.11
  tRNA(Ser) + L-serine + ATP = L-seryl-tRNA(Ser) + AMP + diphosphate + H(+) [RHEA:12292]
  tRNA(Sec) + L-serine + ATP = L-seryl-tRNA(Sec) + AMP + diphosphate + H(+) [RHEA:42580]
  Location: Cytoplasm
  Evidence for the pathway: by sequence model

Pathway: selenocysteinyl-tRNA(Sec) biosynthesis (aminoacyl-trna biosynthesis) in Mycobacterium leprae (strain Br4923).
